# Desoxycorticosterone (made or released through CYP21A2)
Organism: Homo sapiens

Receptors in cell-cell communication lists:
1. NR3C2 (Mineralocorticoid receptor): listed by CellPhoneDB v5; Signaling by Steroids; ligand-receptor